Organism: Homo sapiens

Receptors in cell-cell communication lists:
- CLDN1 (Claudin-1): listed by CellCall (via LIANA), NicheNet v2
- [this ligand] (Claudin-3): listed by CellChatDB v2; CLDN signalling; cell-cell contact; PMID 31942240
- CLDN5 (Claudin-5): listed by CellCall (via LIANA)

Ligand: CLDN3
Protein name: Claudin-3